Glycine biosynthesis in Geobacter metallireducens (strain ATCC 53774 / DSM 7210 / GS-15)

Class: Amino-acid biosynthesis

Sub-pathway: glycine from L-serine
Step 1 of 1: Serine hydroxymethyltransferase, gene glyA (Gmet_1605), UniProt Q39V87, EC 2.1.2.1
  (6R)-5,10-methylene-5,6,7,8-tetrahydrofolate + glycine + H2O = (6S)-5,6,7,8-tetrahydrofolate + L-serine [RHEA:15481]
  Cofactors: pyridoxal 5'-phosphate
  Location: Cytoplasm
  Function: Catalyzes the reversible interconversion of serine and glycine with tetrahydrofolate (THF) serving as the one-carbon carrier. This reaction serves as the major source of one-carbon groups required for the biosynthesis of purines, thymidylate, methionine, and other important biomolecules. Also exhibits THF-independent aldolase activity toward beta-hydroxyamino acids, producing glycine and aldehydes, via a retro-aldol mechanism.
  Evidence for the pathway: by sequence model
